Relations of Homo sapiens HSPE1P2 in Comparative Toxicogenomics Database, through Pathway Commons

HSPE1P2 is affected by aristolochic acid A [PMID 33212167].